Pathway: chorismate biosynthesis
Organism: Chlamydia trachomatis serovar L2b (strain UCH-1/proctitis)

Class: Metabolic intermediate biosynthesis

Sub-pathway: chorismate from D-erythrose 4-phosphate and phosphoenolpyruvate
Step 2 of 7: 3-dehydroquinate synthase, gene aroB (CTLon_0621), UniProt B0BC03, EC 4.2.3.4
  7-phospho-2-dehydro-3-deoxy-D-arabino-heptonate = 3-dehydroquinate + phosphate [RHEA:21968]
  Cofactors: NAD(+), Co(2+), Zn(2+)
  Location: Cytoplasm
  Evidence for the pathway: by similarity
Step 6 of 7: 3-phosphoshikimate 1-carboxyvinyltransferase, gene aroA (CTLon_0618), UniProt B0BC00, EC 2.5.1.19
  3-phosphoshikimate + phosphoenolpyruvate => 5-O-(1-carboxyvinyl)-3-phosphoshikimate + phosphate [RHEA:21256]
  Location: Cytoplasm
  Function: Catalyzes the transfer of the enolpyruvyl moiety of phosphoenolpyruvate (PEP) to the 5-hydroxyl of shikimate-3-phosphate (S3P) to produce enolpyruvyl shikimate-3-phosphate and inorganic phosphate.
  Evidence for the pathway: by sequence model
Step 7 of 7: Chorismate synthase, gene aroC (CTLon_0620), UniProt B0BC02, EC 4.2.3.5
  5-O-(1-carboxyvinyl)-3-phosphoshikimate = chorismate + phosphate [RHEA:21020]
  Cofactors: FMNH2
  Evidence for the pathway: by sequence model
